Organism: Chloroflexus aggregans (strain MD-66 / DSM 9485)

Sub-pathway: L-seryl-tRNA(Sec) from L-serine and tRNA(Sec)
Step 1 of 1: Serine--tRNA ligase, gene serS (Cagg_1426), UniProt B8G8S1, EC 6.1.1.11
  tRNA(Ser) + L-serine + ATP = L-seryl-tRNA(Ser) + AMP + diphosphate + H(+) [RHEA:12292]
  tRNA(Sec) + L-serine + ATP = L-seryl-tRNA(Sec) + AMP + diphosphate + H(+) [RHEA:42580]
  Location: Cytoplasm
  Evidence for the pathway: by sequence model

Pathway: selenocysteinyl-tRNA(Sec) biosynthesis (aminoacyl-trna biosynthesis) in Chloroflexus aggregans (strain MD-66 / DSM 9485).
